Pathway: glycine biosynthesis
Organism: Deinococcus deserti (strain DSM 17065 / CIP 109153 / LMG 22923 / VCD115)

Class: Amino-acid biosynthesis

Sub-pathway: glycine from L-serine
Step 1 of 1: Serine hydroxymethyltransferase, gene glyA (Deide_20930), UniProt C1CYT8, EC 2.1.2.1
  (6R)-5,10-methylene-5,6,7,8-tetrahydrofolate + glycine + H2O = (6S)-5,6,7,8-tetrahydrofolate + L-serine [RHEA:15481]
  Cofactors: pyridoxal 5'-phosphate
  Location: Cytoplasm
  Evidence for the pathway: by sequence model
